One subsystem of Imam2011_RhodobacterSphaeroides_MetabolicNetwork (BioModels MODEL1106220000), a genome-scale metabolic model of Cereibacter sphaeroides: 1 reaction and 1 gene.

1. putative 5-formyltetrahydrofolate cyclo-ligase
   ATP + 5-Formyltetrahydrofolate -> ADP + Orthophosphate + 5,10-Methenyltetrahydrofolate  (cytosol)
   Genes: RSP_1898

Subsystem: One carbon pool by folate